Organism: Roseiflexus castenholzii (strain DSM 13941 / HLO8)

Sub-pathway: L-arginine from L-ornithine and carbamoyl phosphate
Step 2 of 3: Argininosuccinate synthase, gene argG (Rcas_3356), UniProt A7NPB0, EC 6.3.4.5
  L-citrulline + L-aspartate + ATP = 2-(N(omega)-L-arginino)succinate + AMP + diphosphate + H(+) [RHEA:10932]
  Location: Cytoplasm
  Evidence for the pathway: by sequence model
Step 3 of 3: Argininosuccinate lyase, gene argH (Rcas_3075), UniProt A7NF38, EC 4.3.2.1
  2-(N(omega)-L-arginino)succinate = fumarate + L-arginine [RHEA:24020]
  Location: Cytoplasm
  Evidence for the pathway: by sequence model

Sub-pathway: N(2)-acetyl-L-ornithine from L-glutamate
Step 2 of 4: Acetylglutamate kinase, gene argB (Rcas_3361), UniProt A7NPB5, EC 2.7.2.8
  N-acetyl-L-glutamate + ATP = N-acetyl-L-glutamyl 5-phosphate + ADP [RHEA:14629]
  Location: Cytoplasm
  Evidence for the pathway: by sequence model

Pathway: L-arginine biosynthesis (amino-acid biosynthesis) in Roseiflexus castenholzii (strain DSM 13941 / HLO8).
